YLR035C-A (SGD:S000007225)
Organism: Saccharomyces cerevisiae S288C
Type: Gene Ontology causal activity model

Annotated activities:
- YLR035C-A has RNA binding [PMID 9582191]
- YLR035C-A acts in retrotransposition [PMID 9582191]
- YLR035C-A has zinc ion binding [PMID 30358795]
Other statements:
- YLR035C-A (located in nucleus) [PMID 9448009]
- YLR035C-A (located in retrotransposon nucleocapsid) [PMID 9582191]